cladosporin
Mus musculus, Comparative Toxicogenomics Database, MeSH C000488

Cladosporin results in increased expression of mRNA:
- Abcf1, Aimp1, Ccl19, Ccl25, Ccr1, Ccr10, Ccr9, Ccr2, Ccr3, Ccr4, Ccr6, Ccr7, Cd40lg, Cx3cl1, Cxcl12, Cxcl13, Cxcr2, Cxcr3, Cxcr5, Ifng, Il10, Il10ra, Il10rb, Il15, Il16, Il18, Il1b, Il1r1, Il2rb, Il4, Il5ra, Il6ra, Itgam, Lta, Ltb, Mif, Spp1, Tnfrsf1a (PMID 19818335)
- Blvrb, Ccl12, Ccl20, Cxcl1, Cxcl2, Il6, Tnf (PMID 21356202)

Cladosporin results in decreased expression of mRNA:
- Ccl20, Ccl3, Ccl4, Ccl7, Cxcl1, Cxcl10, Cxcl11, Cxcl15, Cxcl5, Cxcr2, Il6st, Tnf (PMID 19818335)
- Ifi27, Il1b (PMID 21356202)

Cladosporin results in increased expression of protein:
- Cxcl10 (PMID 21356202)
- Cxcl2 (PMID 19818335)
